Organism: Methylobacterium nodulans (strain LMG 21967 / CNCM I-2342 / ORS 2060)

Sub-pathway: beta-alanine from L-aspartate
Step 1 of 1: Aspartate 1-decarboxylase, gene panD (Mnod_5641), UniProt B8IQG9, EC 4.1.1.11
  L-aspartate + H(+) = beta-alanine + CO2 [RHEA:19497]
  Cofactors: pyruvate
  Location: Cytoplasm
  Evidence for the pathway: by sequence model

Pathway: (R)-pantothenate biosynthesis (cofactor biosynthesis) in Methylobacterium nodulans (strain LMG 21967 / CNCM I-2342 / ORS 2060).
